(2Z,4Z)-2-chloro-5-hydroxyhexa-2,4-dienedioate (cpd31573) in ModelSEED biochemistry

formula C6H3ClO5, charge -2, mass 190.54; SMILES O=C([O-])/C(O)=C/C=C(\Cl)C(=O)[O-]; InChIKey NQNIOZLUWJONON-CCAGOZQPSA-L

MetaCyc CPD-19780

Formed in:
- H2O + (2Z,4Z)-2-amino-5-chlorohexa-2,4-dienedioate <=> NH3 + (2Z,4Z)-2-chloro-5-hydroxyhexa-2,4-dienedioate (rxn45237)
Consumed in:
- (2Z,4Z)-2-chloro-5-hydroxyhexa-2,4-dienedioate <=> (3E)-2-chloro-5-oxohex-3-enedioate (rxn48260)